EMP3: pathway-derived functional interactions
Reactome functional interaction network. Organism: Homo sapiens.

- EMP3 is acted on by [expression control] JUN.